MAFF (MAF bZIP transcription factor F)
Homo sapiens, OmniPath curated transcription factor targets

Targets, with the resources that list them (235):
- PTRH2: ENCODE-proximal
- ILF3: ENCODE-proximal
- LINC00574: ENCODE-proximal
- RPL13A: ENCODE-distal
- GSTA2: ENCODE-proximal
- PPP2R5C: ENCODE-distal
- PTCHD4: ENCODE-proximal
- SP5: ENCODE-proximal
- ARL4A (ARF like GTPase 4A): ENCODE-distal
- ECD (ecdysoneless cell cycle regulator): ENCODE-distal
- SLC2A5: ENCODE-distal
- DUSP1: ENCODE-proximal
- HNRNPR: ENCODE-distal
- AHSG: ENCODE-proximal
- NUP153 (nucleoporin 153): ENCODE-proximal
- DOK1: ENCODE-proximal
- SLC26A1: ENCODE-proximal
- MAFG: ENCODE-proximal
- BCAT2: ENCODE-proximal
- FECH: ENCODE-proximal
- SGK2: ENCODE-proximal
- COPS6: ENCODE-proximal
- SLC13A3: ENCODE-distal
- DCAF11: ENCODE-proximal
- AMBP: ENCODE-proximal
- TCN2 (transcobalamin 2): ENCODE-proximal
- USP18: ENCODE-proximal
- VWF: ENCODE-proximal
- MRPS18B: ENCODE-proximal
- IRF2BPL: ENCODE-proximal
- PRMT1: ENCODE-distal
- WDR35: ENCODE-proximal
- STAT5A: ENCODE-distal
- POLR3E: ENCODE-proximal
- MAGEA2B: ENCODE-distal
- DSCR4: ENCODE-distal
- SCAND3: ENCODE-distal
- CCDC86 (coiled-coil domain containing 86): ENCODE-proximal
- TRMT1L: ENCODE-distal
- TXNDC11 (thioredoxin domain containing 11): ENCODE-proximal
- ZNF587: ENCODE-distal
- RBM4: ENCODE-distal
- COX16: ENCODE-proximal
- SSU72: ENCODE-proximal
- SUPT16H: ENCODE-proximal
- MARVELD3: ENCODE-proximal
- ASPSCR1: ENCODE-distal
- HAO2: ENCODE-proximal
- PCSK5: ENCODE-distal
- OLA1: ENCODE-distal
- ZNF805: ENCODE-distal
- H4C9: ENCODE-proximal
- MDC1: ENCODE-proximal
- IRF2BP2: ENCODE-proximal
- GDI2: ENCODE-proximal
- PCIF1: ENCODE-proximal
- MRO: ENCODE-proximal
- GTSF1L: ENCODE-proximal
- MTF2: ENCODE-distal
- TUBB: ENCODE-proximal
- MAGEA3: ENCODE-distal
- RABL3: ENCODE-proximal
- ZNF595: ENCODE-proximal
- PRKCB: ENCODE-distal
- STXBP6: DoRothEA, ENCODE-proximal, ReMap
- ZNF718 (zinc finger protein 718): ENCODE-proximal
- UGT2B7: ENCODE-proximal
- AP1G1: ENCODE-proximal
- H1-3: ENCODE-distal
- SFRP1: ENCODE-distal
- OXTR: CollecTRI, DoRothEA, DoRothEA-A, ExTRI, HTRI, HTRIdb, TRRUST; PMID 10527846, 16549056
- ST6GALNAC1: ENCODE-distal
- HMOX1: ENCODE-proximal
- ZCCHC2: ENCODE-proximal
- ESPN: ENCODE-distal
- FAM171A1: ENCODE-proximal
- FRAT1: ENCODE-proximal
- DEFB132 (defensin beta 132): ENCODE-proximal
- AJUBA: ENCODE-proximal
- TMEM14C: ENCODE-proximal
- CLTC: ENCODE-distal
- SULT1A2: ENCODE-proximal
- SERPIND1: ENCODE-proximal
- PIK3R1: ENCODE-proximal
- TXNDC5: ENCODE-proximal
- SEPTIN11: ENCODE-proximal
- LRRC58: ENCODE-proximal
- ST3GAL5: ENCODE-proximal
- LINC00596: ENCODE-proximal
- DIDO1: ENCODE-proximal
- NKX2-4: ENCODE-proximal
- GZF1: ENCODE-proximal
- ZNFX1: ENCODE-proximal
- COL16A1: ENCODE-proximal
- SNX5 (sorting nexin 5): ENCODE-proximal
- SLC2A1: ENCODE-proximal
- STAT5B: ENCODE-distal
- CTSS: ENCODE-distal
- ATG2B: ENCODE-proximal
- SCRT2: ENCODE-proximal
- SULT1A1: ENCODE-proximal
- BRCA1: ENCODE-distal
- MCMBP: ENCODE-proximal
- SAMSN1: ENCODE-distal
- CWC27: ENCODE-proximal
- NOTUM: ENCODE-distal
- SCAND1: ENCODE-proximal
- STAU1: ENCODE-proximal
- AGPAT1 (1-acylglycerol-3-phosphate O-acyltransferase 1): ENCODE-proximal
- LASP1: ENCODE-proximal
- ANKRD30BL (ankyrin repeat domain 30B like): ENCODE-proximal
- RHOB: ENCODE-proximal
- RESF1: ENCODE-proximal
- SRSF6: ENCODE-proximal
- LIME1: ENCODE-proximal
- ASPA: ENCODE-proximal
- ZNF460: ENCODE-distal
- SPTSSA: ENCODE-proximal
- FZD2: ENCODE-distal
- JAML: ENCODE-proximal
- TIAL1: ENCODE-proximal
- CXADR: ENCODE-distal
- RBFOX1: DoRothEA, ENCODE-proximal, ReMap
- NBPF1: ENCODE-proximal
- IDUA (alpha-L-iduronidase): ENCODE-proximal
- EIF6: ENCODE-proximal
- OR2F2 (olfactory receptor family 2 subfamily F member 2): ENCODE-proximal
- MYEOV (myeloma overexpressed): ENCODE-distal
- FOXN2 (forkhead box N2): ENCODE-proximal
- PDE4D: DoRothEA, ENCODE-proximal, JASPAR, ReMap
- TAT (tyrosine aminotransferase): ENCODE-proximal
- PPP1R10: ENCODE-proximal
- NQO2: ENCODE-proximal
- GTPBP2: ENCODE-distal
- MIA2: ENCODE-proximal
- MAGEA6: ENCODE-distal
- HIBADH: ENCODE-proximal
- PMF1: ENCODE-proximal
- LATS1: ENCODE-distal
- NFIA: DoRothEA, ENCODE-proximal, ReMap
- ACSM3: ENCODE-distal
- MGME1: ENCODE-proximal
- DHRS2: ENCODE-proximal
- ANG: ENCODE-proximal
- RNF5: ENCODE-proximal
- SULT2A1: ENCODE-distal, ENCODE-proximal
- FTH1: ENCODE-proximal
- SELL (selectin L): ENCODE-distal
- PDE4DIP: ENCODE-proximal
- NOP53 (NOP53 ribosome biogenesis factor): ENCODE-distal
- SLC4A1: ENCODE-distal
- DLK1: ENCODE-distal
- TMCC1: ENCODE-proximal
- MAGEA12: ENCODE-distal
- FARP2: DoRothEA, ENCODE-proximal, ReMap
- SECTM1: ENCODE-proximal
- ZNF175: ENCODE-distal
- ARL11 (ARF like GTPase 11): ENCODE-proximal
- AFTPH: ENCODE-distal
- CBX5: ENCODE-distal
- SRP54: ENCODE-proximal
- TPM1: ENCODE-distal
- RMI2: ENCODE-distal
- SLC25A20: ENCODE-proximal
- TTR: ENCODE-proximal
- AGER: ENCODE-proximal
- OR2L3 (olfactory receptor family 2 subfamily L member 3): ENCODE-proximal
- CCN2: ENCODE-proximal
- DSCR8: ENCODE-distal
- OPA1 (OPA1 mitochondrial dynamin like GTPase): ENCODE-distal
- VWDE: ENCODE-distal
- MANBA: ENCODE-proximal
- ITGB1BP1: ENCODE-distal
- TEX15: ENCODE-distal
- UTRN: DoRothEA, ENCODE-proximal, ReMap
- IGFBPL1: ENCODE-distal
- RALGAPA2 (Ral GTPase activating protein catalytic subunit alpha 2): ENCODE-proximal
- SIAH1: ENCODE-proximal
- LRP11: ENCODE-proximal
- FASTKD5: ENCODE-proximal
- SACK1C: ENCODE-proximal
- FRAT2: ENCODE-proximal
- SIRT7: ENCODE-proximal
- NEDD8: ENCODE-proximal
- RNASE4: ENCODE-proximal
- BANP: ENCODE-proximal
- HOXB9: ENCODE-distal
- EPB41L2: DoRothEA, ENCODE-distal, ReMap
- INSIG2: ENCODE-proximal
- VMP1: DoRothEA, ENCODE-proximal, ReMap
- RIPOR3: ENCODE-distal
- LINC00242: ENCODE-proximal
- BTN2A3P: ENCODE-proximal
- NFE2: ENCODE-distal
- GMPR2 (guanosine monophosphate reductase 2): ENCODE-proximal
- LUZP4: ENCODE-distal
- GTSF1 (gametocyte specific factor 1): ENCODE-distal
- NFATC3: ENCODE-proximal
- ID1: ENCODE-proximal
- PPIP5K2: ENCODE-distal
- TMEM37: ENCODE-proximal
- GPRC5C (G protein-coupled receptor class C group 5 member C): ENCODE-proximal
- AFF1 (ALF transcription elongation factor 1): DoRothEA, ENCODE-proximal, ReMap
- LAMB1: ENCODE-proximal
- CALM1: ENCODE-proximal
- LOXL3: ENCODE-proximal
- SREK1IP1: ENCODE-proximal
- SERPINA1 (serpin family A member 1): ENCODE-distal
- AIG1 (androgen induced 1): ENCODE-distal, ENCODE-proximal
- SPOPL: ENCODE-proximal
- BEND7: ENCODE-proximal
- EYA2: ENCODE-distal
- H2AC8: ENCODE-distal, ENCODE-proximal
- RO60: ENCODE-distal
- RNF139: ENCODE-proximal
- SELENOP: ENCODE-proximal
- GSTA1: ENCODE-proximal
- SLC7A8: ENCODE-proximal
- IFRD1: ENCODE-proximal
- LBR: ENCODE-proximal
- RBM39: ENCODE-proximal
- TPP2: ENCODE-proximal
- CMBL: ENCODE-proximal
- FAM222B: ENCODE-proximal
- TBCC: ENCODE-proximal
- SSR1: ENCODE-proximal
- TMEM40: ENCODE-proximal
- GTF2E1: ENCODE-proximal
- FTL: ENCODE-proximal
- ZNF3: ENCODE-proximal
- FST: ENCODE-proximal
- CD7: ENCODE-distal
- CSAG1: ENCODE-distal
- UBOX5: ENCODE-proximal
- FANK1: ENCODE-proximal
